Pathway figure: The CoA biosynthetic pathway
Paper: Pantethine Rescues Phosphopantothenoylcysteine Synthetase and Phosphopantothenoylcysteine Decarboxylase Deficiency in Escherichia coli but Not in Pseudomonas aeruginosa. Carl J. Balibar, et al. J Bacteriol. 2011 Jul;193(13):3304-3312. PMC3133259, F1
Automatic matches of the figure's words to Homo sapiens gene names (unchecked): PPCS, PPCDC, PPAT
